carnitine metabolism (BRENDA pathway; reactions matched in BKMS-react)

1. 4-trimethylammoniobutanal + NAD+ + H2O = 4-trimethylammoniobutanoate + NADH + 2 H+
   enzyme: aldehyde dehydrogenase (NAD+) (EC 1.2.1.3) [Homo sapiens ALDH1A1, ALDH1B1, ALDH3A2, ALDH3B2, ALDH7A1, ALDH9A1, ALDH2; Mus musculus Aldh1a1, Aldh1a7, Aldh1b1, Aldh3a2, Aldh3b2, Aldh3b3, Aldh7a1, Aldh9a1, Aldh2; Saccharomyces cerevisiae S288C ALD2, ALD3, HFD1; Arabidopsis thaliana ALDH22A1, ALDH2B4, ALDH2B7, ALDH2C4, ALDH3F1, ALDH3H1, ALDH3I1, ALDH7B4; Bacillus subtilis subsp. subtilis str. 168 ywdH, aldX, dhaS, aldY]; 4-trimethylammoniobutyraldehyde dehydrogenase (EC 1.2.1.47) [Homo sapiens ALDH9A1; Mus musculus Aldh9a1; Arabidopsis thaliana ALDH10A8, ALDH10A9]; betaine-aldehyde dehydrogenase (EC 1.2.1.8) [Homo sapiens ALDH7A1; Mus musculus Aldh7a1; Escherichia coli K-12 betA, betB; Arabidopsis thaliana ALDH10A8, ALDH10A9; Bacillus subtilis subsp. subtilis str. 168 gbsA]
   note: natural substrates
   ids: KEGG R03283; MetaCyc 1.2.1.47-RXN; SABIO-RK 3102; BRENDA BR29407
2. 4-trimethylammoniobutanoyl-CoA + L-carnitine = 4-trimethylammoniobutanoate + L-carnitinyl-CoA
   enzyme: L-carnitine CoA-transferase (EC 2.8.3.21) [Escherichia coli K-12 caiB]
   note: natural substrates
   ids: MetaCyc RXN0-3601; BRENDA BR50972
3. ATP + L-carnitine + CoA = AMP + diphosphate + L-carnitinyl-CoA
   enzyme: carnitine-CoA ligase (EC 6.2.1.48) [Escherichia coli K-12 caiC]
   note: natural substrates
   ids: MetaCyc LCARNCOALIG-RXN; BRENDA BR51632
4. acyl-CoA + L-carnitine = acyl-L-carnitine + CoA
   enzyme: carnitine O-octanoyltransferase (EC 2.3.1.137) [Homo sapiens CRAT, CROT; Mus musculus Crat, Crot]; carnitine O-palmitoyltransferase (EC 2.3.1.21) [Homo sapiens CPT1A, CPT1B, CPT2; Mus musculus Cpt1a, Cpt1b, Cpt2]; carnitine O-acetyltransferase (EC 2.3.1.7) [Homo sapiens CRAT; Mus musculus Crat; Saccharomyces cerevisiae S288C YAT1, CAT2, YAT2]
   note: natural substrates, generic
   ids: BRENDA BS320449
5. S-adenosyl-L-methionine + a [histone H3]-N6-methyl-L-lysine9 = S-adenosyl-L-homocysteine + a [histone H3]-N6,N6-dimethyl-L-lysine9
   enzyme: [histone H3]-lysine9 N-trimethyltransferase (EC 2.1.1.355) [Homo sapiens PRDM9; Mus musculus Prdm9]; [histone H3]-lysine9 N-dimethyltransferase (EC 2.1.1.368) [Arabidopsis thaliana SUVH1]; no enzyme assigned
   note: natural substrates, protein
   ids: MetaCyc RXN-20605; BRENDA BR52805
6. S-adenosyl-L-methionine + a [histone H3]-N6,N6-dimethyl-L-lysine9 = S-adenosyl-L-homocysteine + a [histone H3]-N6,N6,N6-trimethyl-L-lysine9
   enzyme: [histone H3]-lysine9 N-trimethyltransferase (EC 2.1.1.355) [Homo sapiens PRDM9; Mus musculus Prdm9]; [histone H3]-N6,N6-dimethyl-lysine9 N-methyltransferase (EC 2.1.1.366) [Homo sapiens SETDB1, SETDB2; Mus musculus Setdb1, Setdb2; Arabidopsis thaliana SUVR4]
   note: natural substrates, protein
   ids: MetaCyc RXN-20611; BRENDA BR52806
7. S-adenosyl-L-methionine + a [histone H3]-N6-methyl-L-lysine4 = S-adenosyl-L-homocysteine + a [histone H3]-N6,N6-dimethyl-L-lysine4
   enzyme: [histone H3]-lysine4 N-dimethyltransferase (EC 2.1.1.370) [Homo sapiens NSD3; Mus musculus Nsd3]; [histone H3]-lysine4 N-trimethyltransferase (EC 2.1.1.354) [Homo sapiens PRDM9, SMYD1, SMYD2, SMYD3; Mus musculus Prdm9, Smyd1, Smyd2, Smyd3; Saccharomyces cerevisiae S288C SET1; Arabidopsis thaliana ASHH1, ATX1, ATXR3, ATXR7]; no enzyme assigned
   note: natural substrates, protein
   ids: MetaCyc RXN-20604; BRENDA BR52809
8. S-adenosyl-L-methionine + a [histone H3]-N6,N6-dimethyl-L-lysine4 = S-adenosyl-L-homocysteine + a [histone H3]-N6,N6,N6-trimethyl-L-lysine4
   enzyme: no enzyme assigned; [histone H3]-lysine4 N-trimethyltransferase (EC 2.1.1.354) [Homo sapiens PRDM9, SMYD1, SMYD2, SMYD3; Mus musculus Prdm9, Smyd1, Smyd2, Smyd3; Saccharomyces cerevisiae S288C SET1; Arabidopsis thaliana ASHH1, ATX1, ATXR3, ATXR7]
   note: natural substrates, protein
   ids: MetaCyc RXN-20610; BRENDA BR52810
9. S-adenosyl-L-methionine + a [histone H4]-N6-methyl-L-lysine20 = S-adenosyl-L-homocysteine + a [histone H4]-N6,N6-dimethyl-L-lysine20
   enzyme: [histone H4]-N-methyl-L-lysine20 N-methyltransferase (EC 2.1.1.362) [Homo sapiens KMT5B, KMT5C, PRDM9; Mus musculus Kmt5b, Kmt5c, Prdm9]; [histone H4]-lysine20 N-trimethyltransferase (EC 2.1.1.372) [Homo sapiens SMYD5; Mus musculus Smyd5]
   note: natural substrates, protein
   ids: MetaCyc RXN-20609; BRENDA BR52826,BS456644
10. S-adenosyl-L-methionine + calmodulin L-lysine = S-adenosyl-L-homocysteine + calmodulin N6-methyl-L-lysine
   enzyme: [ribulose-bisphosphate carboxylase]-lysine N-methyltransferase (EC 2.1.1.127); [histone H3]-lysine4 N-trimethyltransferase (EC 2.1.1.354) [Homo sapiens PRDM9, SMYD1, SMYD2, SMYD3; Mus musculus Prdm9, Smyd1, Smyd2, Smyd3; Saccharomyces cerevisiae S288C SET1; Arabidopsis thaliana ASHH1, ATX1, ATXR3, ATXR7]; [histone H3]-lysine9 N-trimethyltransferase (EC 2.1.1.355) [Homo sapiens PRDM9; Mus musculus Prdm9]; [histone H3]-lysine27 N-trimethyltransferase (EC 2.1.1.356) [Homo sapiens EZH1, EZH2; Mus musculus Ezh1, Ezh2; Arabidopsis thaliana EZA1, MEA]; [histone H3]-lysine36 N-dimethyltransferase (EC 2.1.1.357) [Homo sapiens NSD1, NSD2, SETMAR; Mus musculus Nsd1, Nsd2, Setmar; Arabidopsis thaliana ATXR7]; [histone H3]-lysine36 N-trimethyltransferase (EC 2.1.1.359) [Homo sapiens ASH1L, PRDM9, SETD2, SETD5, SMYD5; Mus musculus Ash1l, Prdm9, Setd2, Setd5, Smyd5; Saccharomyces cerevisiae S288C SET2]; [histone H3]-lysine79 N-trimethyltransferase (EC 2.1.1.360) [Homo sapiens DOT1L; Mus musculus Dot1l; Saccharomyces cerevisiae S288C DOT1]; [histone H4]-lysine20 N-methyltransferase (EC 2.1.1.361) [Homo sapiens KMT5A, KMT5B, KMT5C, PRDM6, PRDM9; Mus musculus Kmt5a, Kmt5b, Kmt5c, Prdm6, Prdm9]; [histone H4]-N-methyl-L-lysine20 N-methyltransferase (EC 2.1.1.362) [Homo sapiens KMT5B, KMT5C, PRDM9; Mus musculus Kmt5b, Kmt5c, Prdm9]; [histone H3]-lysine4 N-methyltransferase (EC 2.1.1.364) [Homo sapiens KMT2A, KMT2B, KMT2C, KMT2D, SETD1A, SETD1B, SETD4, SETD7; Mus musculus Kmt2a, Kmt2b, Kmt2c, Kmt2d, Setd1a, Setd1b, Setd4, Setd7]; [histone H3]-lysine9 N-methyltransferase (EC 2.1.1.367) [Homo sapiens ASH1L, EHMT1, EHMT2, MECOM, PRDM16, SETD5; Mus musculus Ash1l, Ehmt1, Ehmt2, Mecom, Prdm16, Setd5; Arabidopsis thaliana SUVH3, SUVH4, SUVH5, SUVH6, SUVH7, SUVH8]; [histone H3]-lysine9 N-dimethyltransferase (EC 2.1.1.368) [Arabidopsis thaliana SUVH1]; [histone H3]-lysine27 N-methyltransferase (EC 2.1.1.369) [Arabidopsis thaliana ATXR5, ATXR6]; no enzyme assigned; [histone H3]-lysine4 N-dimethyltransferase (EC 2.1.1.370) [Homo sapiens NSD3; Mus musculus Nsd3]; [histone H3]-lysine27 N-dimethyltransferase (EC 2.1.1.371) [Homo sapiens NSD3; Mus musculus Nsd3]; [histone H4]-lysine20 N-trimethyltransferase (EC 2.1.1.372) [Homo sapiens SMYD5; Mus musculus Smyd5]; histone-lysine N-methyltransferase (EC 2.1.1.43); [cytochrome c]-lysine N-methyltransferase (EC 2.1.1.59) [Saccharomyces cerevisiae S288C CTM1]; calmodulin-lysine N-methyltransferase (EC 2.1.1.60) [Homo sapiens CAMKMT; Mus musculus Camkmt; Arabidopsis thaliana CaMKMT]
   note: natural substrates
   ids: KEGG R03875,R03938,R04062,R04145; SABIO-RK 3679; BRENDA BR40567,BR43899
11. (S)-carnitine + NAD+ = 3-dehydrocarnitine + NADH + H+
   enzyme: (S)-carnitine 3-dehydrogenase (EC 1.1.1.254)
   note: natural substrates
   ids: KEGG R01921; MetaCyc 1.1.1.254-RXN; BRENDA BR923
12. carnitine + NAD+ = 3-dehydrocarnitine + NADH + H+
   enzyme: carnitine 3-dehydrogenase (EC 1.1.1.108); (S)-carnitine 3-dehydrogenase (EC 1.1.1.254)
   note: Ref:1. Eur J Biochem 1968;6:196-201; natural substrates
   ids: KEGG R02395; MetaCyc CARNITINE-3-DEHYDROGENASE-RXN; SABIO-RK 1975; BRENDA BR29174,BS369941
13. gamma-butyrobetainyl-CoA + electron-transfer flavoprotein = crotonobetainyl-CoA + reduced electron-transfer flavoprotein
   enzyme: crotonobetainyl-CoA reductase (EC 1.3.8.13) [Escherichia coli K-12 caiA]
   note: natural substrates, protein
   ids: BRENDA BR51924
14. N6,N6,N6-trimethyl-L-lysine + 2-oxoglutarate + O2 = (3S)-3-hydroxy-N6,N6,N6-trimethyl-L-lysine + succinate + CO2
   enzyme: trimethyllysine dioxygenase (EC 1.14.11.8) [Homo sapiens TMLHE; Mus musculus Tmlhe]
   note: natural substrates
   ids: KEGG R03451; BRENDA BR586
15. L-carnitinyl-CoA = (E)-4-(trimethylammonio)but-2-enoyl-CoA + H2O
   enzyme: crotonobetainyl-CoA hydratase (EC 4.2.1.149) [Escherichia coli K-12 caiD]
   note: natural substrates
   ids: MetaCyc CARNDETRU-RXN; SABIO-RK 15548; BRENDA BR51002
Gene names in square brackets are Swiss-Prot proteins with that EC number.